Pathway figure: The metabolic response to deficiency in the PPSB
Paper: Deficiency in the Phosphorylated Pathway of Serine Biosynthesis Perturbs Sulfur Assimilation. Armand D. Anoman, et al. Plant Physiol. 2019 May;180(1):153-170. PMC6501105, F9

Caption: Model for the metabolic response to deficiency in the PPSB. In control (wild-type [WT]) plants, the photosynthetic cells in the AP represent the main site of Ser biosynthesis and sulfate assimilation, although Ser produced by the PPSB in heterotrophic tissue (or in photosynthetic tissues at night) would also contribute to local GSH biosynthesis. In the PPSB-deficient plants, local GSH deficiency in heterotrophic tissues stimulates sulfur assimilation in photosynthetic cells, as well as transport of both Ser and GSH to heterotrophic tissues. In these heterotrophic cells GSH is degraded by the γ-glutamyl (γ-EC) cycle to fulfill the requirements of organic bound reduced sulfur.
